One subsystem of Larocque2014 - Metabolic reconstruction of Clostridium difficile pathogenic strain 630 (iMLTC806cdf) (BioModels MODEL1409240004), a genome-scale metabolic model of Clostridioides difficile 630: 11 reactions.

1. FMNH2:NAD+ oxidoreductase, EC 1.5.1.41
   NAD+ + FMNH2 <-> NADH + H+ + FMN  (cytosol)

2. FMN adenylyltransferase, EC 2.7.7.2
   ATP + FMN -> diphosphate + FAD  (cytosol)

3. FMNH2:NADP+ oxidoreductase, EC 1.5.1.38
   NADP+ + FMNH2 <-> H+ + NADPH + FMN  (cytosol)

4. D-ribulose 5-phosphate formate-lyase, EC 4.1.99.12
   D-ribulose-5-phosphate -> formate + 1-deoxy-L-glycero-tetrulose 4-phosphate  (cytosol)

5. 5-amino-6-(D-ribitylamino)uracil butanedionetransferase, EC 2.5.1.78
   5-amino-6-(D-ribitylamino)uracil + 1-deoxy-L-glycero-tetrulose 4-phosphate -> 2 H2O + phosphate + 6,7-dimethyl-8-(1-D-ribityl)lumazine  (cytosol)

6. riboflavin synthase, EC 2.5.1.9
   2 6,7-dimethyl-8-(1-D-ribityl)lumazine -> riboflavin + 5-amino-6-(D-ribitylamino)uracil  (cytosol)

7. riboflavin kinase, EC 2.7.1.26
   ATP + riboflavin -> ADP + FMN  (cytosol)

8. GTP cyclohydrolase II, EC 3.5.4.25
   3 H2O + GTP -> diphosphate + formate + 2,5-diamino-6-(5-phospho-D-ribosylamino)pyrimidin-4(3H)-one  (cytosol)

9. 5-amino-6-(5-phosphoribosylamino)uracil:NADP+ 1'-oxidoreductase, EC 3.5.4.26
   H2O + 2,5-diamino-6-(5-phospho-D-ribosylamino)pyrimidin-4(3H)-one <-> ammonia + 5-amino-6-(5-phospho-D-ribosylamino)uracil  (cytosol)

10. 5-amino-6-(5-phosphoribosylamino)uracil reductase, EC 1.1.1.193
   H+ + NADPH + 5-amino-6-(5-phospho-D-ribosylamino)uracil -> NADP+ + 5-amino-6-(5-phospho-D-ribitylamino)uracil  (cytosol)

11. 5-amino-6-(5-phosphoribitylamino)uracil phosphatase, EC 3.1.3.-
   H2O + 5-amino-6-(5-phospho-D-ribitylamino)uracil -> phosphate + 5-amino-6-(D-ribitylamino)uracil  (cytosol)

Subsystem: Riboflavin metabolism